MNXR182303: RXN-8774.c.metaexp.CPD-12046_NADP_NADPH

Reaction: L-arabinono-1,4-lactone (MNXM1674) + H(+) (MNXM1) + NADPH (MNXM738702) = NADP(+) (MNXM5) + beta-L-arabinofuranose (MNXM730690)
Mass and charge balanced.
EC numbers: 1.1.1.46 (L-arabinose 1-dehydrogenase)

The same reaction in each source database:
- ModelSEED rxn37371 (RXN-8774.c.metaexp.CPD-12046_NADP_NADPH): NADP + beta-L-Arabinose = NADPH + H+ + L-Arabinono-1,4-lactone
